Role of TMEM45B in LC progression through the MET signaling pathway
Elevated TMEM45B expression promotes liver cancer progression and is associated with MET signaling activation. Hongzhuo Shen, et al. Sci Rep. 2026;16(NA). PMC13250134, F7

Schematic representation of the role of TMEM45B in LC progression through the MET signaling pathway. Elevated TMEM45B expression is associated with increased MET protein levels and enhanced phosphorylation of downstream effectors AKT and ERK. Enhanced MET/AKT/ERK signaling is associated with increased cellular proliferation, invasion, and epithelial–mesenchymal transition (EMT) in vitro. In vivo, TMEM45B knockdown reduced tumor growth and tumor weight and shifted EMT marker expression (decreased vimentin and increased E-cadherin) in xenograft tumors. This model illustrates that TMEM45B may drive LC malignancy, at least in part, through MET signaling

Automatic matches of the figure's words to Homo sapiens gene names (unchecked): TMEM45B, AKT1, AKT2, AKT3, EPHB2, MAPK1, MAPK3, ITK, SLC22A3, MET
